Caption: Immunomodulatory effects of ovarian cancer ascites on the tumour microenvironment and the role of HCMV infection. (A) There is an increased frequency of immunosuppressive regulatory T-cell (Treg) CD4 + CD25 + CD127- subsets in ascites [1,15,145,146]. (B) The fluid of ovarian ascites contains high levels of interleukin-10 (IL-10) and transforming growth factor-beta (TGF-β) which promotes an immunosuppressive profile [1,147]. (C) Findings from a preprint suggest that IL-10 in ascites may promote metastasis via the STAT3/ERK1/2 pathway [147]. (D) Infection with HCMV has been shown to increase the production of interleukin-6 (IL-6), (E) which has been found to act as an inflammatory mediator via its high levels present in ascites [1,145,146]. (F) The IL-6 cytokine also contributes to the immunosuppressive nature of ascites via the expansion of TNFR2+ Treg subsets which causes a dampened immune response [1,145]. This highlights the balance and interactions between pro-inflammatory and immunosuppressive components of ascites. Created in https://BioRender.com
Paper: HCMV as an Oncomodulatory Virus in Ovarian Cancer: Implications of Viral Strain Heterogeneity, Immunomodulation, and Inflammation on the Tumour Microenvironment and Ovarian Cancer Progression. Chrissie Giatrakis, et al. Biomolecules. 2025 Dec;15(12). PMC12731041, F4
Pathway figure: Immunomodulatory effects of ovarian cancer ascites on the tumour microenvironment and the role of HCMV infection
